A KEGG ortholog group

[Diseases]
Agammaglobulinemias (H00085)
TIMES syndrome (H02850)

[Functional classification]
KEGG Orthology (KO) > Brite Hierarchies > Protein families: signaling and cellular processes > Ion channels
Ion channels > Chloride channels > Chloride channel, volume-regulated (VRAC)

This ortholog is volume-regulated anion channel.
KEGG ortholog K22038
Symbol: LRRC8

[Genes in model organisms]
Homo sapiens (human): LRRC8B, LRRC8D, LRRC8A, LRRC8E, LRRC8C
Mus musculus (house mouse): Lrrc8c, Lrrc8d, Lrrc8a, Lrrc8b, Lrrc8e
Rattus norvegicus (rat): Lrrc8c, Lrrc8e, Lrrc8d, Lrrc8b, Lrrc8a
Danio rerio (zebrafish): si:zfos-323e3.4, lrrc8aa, lrrc8da, lrrc8ab, si:ch211-106h11.1, lrrc8db, lrrc8c

[Cross-references]
GO: 0005225
TC: 1.A.25.3

[References]
Voss FK et al. Identification of LRRC8 heteromers as an essential component of the volume-regulated anion channel VRAC. Science 344:634-8 (2014) PMID:24790029
